(14Z)-hexadec-14-enoyl-CoA (cpd35898) in ModelSEED biochemistry

formula C37H60N7O17P3S, charge -4, mass 999.899; SMILES C/C=C\CCCCCCCCCCCCC(=O)SCCNC(=O)CCNC(=O)[C@H](O)C(C)(C)COP(=O)([O-])OP(=O)([O-])OC[C@H]1O[C@@H](n2cnc3c(N)ncnc32)[C@H](O)[C@@H]1OP(=O)([O-])[O-]; InChIKey HIHIIKWURVKNRP-CTCHSOFBSA-J

Synonyms: (14Z)-hexadecenoyl-CoA; (14Z)-hexadecenoyl-coenzyme A(4-); (Z)-hexadec-14-enoyl-CoA(4-); (Z)-hexadec-14-enoyl-coenzyme A(4-)

MetaCyc CPD-17468; ChEBI 85926

Formed in:
- O2 + 2 H+ + Palmitoyl-CoA + 2 FERROCYTOCHROME-B5 <=> 2 H2O + 2 FERRICYTOCHROME-B5 + (14Z)-hexadec-14-enoyl-CoA (rxn45230, EC 1.14.19.32)
- O2 + 2 H+ + Palmitoyl-CoA + 2 Fe(II)-[cytochrome b5] <=> 2 H2O + (14Z)-hexadec-14-enoyl-CoA + 2 Fe(III)-[cytochrome b5] (rxn52240)